CMP-3-deoxy-D-manno-octulosonate biosynthesis in Afipia carboxidovorans (strain ATCC 49405 / DSM 1227 / KCTC 32145 / OM5) (Oligotropha carboxidovorans)

Class: Nucleotide-sugar biosynthesis

Sub-pathway: CMP-3-deoxy-D-manno-octulosonate from 3-deoxy-D-manno-octulosonate and CTP
Step 1 of 1: 3-deoxy-manno-octulosonate cytidylyltransferase, gene kdsB (OCAR_7435), UniProt B6JJE4, EC 2.7.7.38
  3-deoxy-alpha-D-manno-oct-2-ulosonate + CTP = CMP-3-deoxy-beta-D-manno-octulosonate + diphosphate [RHEA:23448]
  Location: Cytoplasm
  Evidence for the pathway: by sequence model
